Target: PRELID3A
Organism: Homo sapiens
Identifier: Q96N28
Protein name: PRELI domain containing protein 3A

Regulation collected from pathway and interaction resources:
AR (Androgen receptor) regulates transcription of PRELID3A [HTRIdb; PMID 20610535]

Intercellular roles and location: intracellular